Left side:
- (11Z)-eicosenoyl-CoA [(11Z)-eicosenoyl-CoA(4−)]: CHEBI:74069; formula C41H68N7O17P3S, charge -4; SMILES CCCCCCCC/C=C\CCCCCCCCCC(=O)SCCNC(=O)CCNC(=O)[C@H](O)C(C)(C)COP(=O)([O-])OP(=O)([O-])OC[C@H]1O[C@@H](n2cnc3c(N)ncnc32)[C@H](O)[C@@H]1OP(=O)([O-])[O-]
- H2O [water]: CHEBI:15377; formula H2O, charge 0; SMILES O
Right side:
- (11Z)-eicosenoate [gondoate]: CHEBI:32426; formula C20H37O2, charge -1; SMILES CCCCCCCC/C=C\CCCCCCCCCC(=O)[O-]
- CoA [coenzyme A(4−)]: CHEBI:57287; formula C21H32N7O16P3S, charge -4; SMILES CC(C)(COP(=O)([O-])OP(=O)([O-])OC[C@H]1O[C@@H](n2cnc3c(N)ncnc32)[C@H](O)[C@@H]1OP(=O)([O-])[O-])[C@@H](O)C(=O)NCCC(=O)NCCS
- H(+) [hydron]: CHEBI:15378; formula H, charge 1; SMILES [H+]
Reaction SMILES (left to right): CCCCCCCC/C=C\CCCCCCCCCC(=O)SCCNC(=O)CCNC(=O)[C@H](O)C(C)(C)COP(=O)([O-])OP(=O)([O-])OC[C@H]1O[C@@H](N2C=NC3=C2N=CN=C3N)[C@H](O)[C@@H]1OP(=O)([O-])[O-].[H]O[H]>>CCCCCCCC/C=C\CCCCCCCCCC(=O)[O-].CC(C)(COP(=O)([O-])OP(=O)([O-])OC[C@H]1O[C@@H](N2C=NC3=C2N=CN=C3N)[C@H](O)[C@@H]1OP(=O)([O-])[O-])[C@@H](O)C(=O)NCCC(=O)NCCS.[H+]
Status: preliminary, chemically balanced.

These participants make up RHEA:83071: (11Z)-eicosenoyl-CoA + H2O = (11Z)-eicosenoate + CoA + H(+)
Gene Ontology function: GO:0052816 long-chain fatty acyl-CoA hydrolase activity
Comment: Inferred from experimental evidence in parent RHEA:67680.
Specific form of: a long-chain fatty acyl-CoA + H2O = a long-chain fatty acid + CoA + H(+) (RHEA:67680)
